Relations of Homo sapiens SAT2 in KEGG, through Pathway Commons
Pathway Commons derived these pairs by rule from the database's reactions. Any PMIDs belong to those reactions, and may not test the pair.

SAT2 catalyses a step that follows the step catalysed by ACAA1 [PMID 6766863, 11330072]; ACHE; ACOT12 [PMID 238571, 2901103, 10843999, 12803540, 14086739]; ACOT4; ACYP2; AMDHD2; ASPA; AWAT2; BCHE; CHAT [PMID 10861222, 12803540]; CPT1A; CPT1B; CPT1C; CPT2; DLAT; ELOVL6; GCAT; GNPAT; GNPNAT1; LPCAT3; LPGAT1; MBOAT1; MBOAT7; SOAT1; TAFAZZIN.
SAT2 catalyses a step that precedes the step catalysed by AACS [PMID 10843999, 12623130, 12803540]; AASDHPPT; ACAA1 [PMID 6766863, 11330072]; ACOT12 [PMID 238571, 2901103, 10843999, 12803540, 14086739]; AWAT2; CHAT [PMID 10861222, 12803540]; CPT1A [PMID 44, 3955080, 7551818, 7977144, 8214594, 8491807 and 30 more]; CPT1B [PMID 44, 3955080, 7551818, 7977144, 8214594, 8491807 and 30 more]; CPT1C [PMID 44, 3955080, 7551818, 7977144, 8214594, 8491807 and 29 more]; CPT2 [PMID 44, 1528846, 3955080, 7551818, 7977144, 8214594 and 30 more]; DLAT; ELOVL6; GCAT; GNPNAT1; SOAT1.